2-benzyl-3-(4-hydroxymethylphenyl)indazole
Rattus norvegicus, Comparative Toxicogenomics Database, MeSH C544694

Interactions in context:
- 2-benzyl-3-(4-hydroxymethylphenyl)indazole inhibits the reaction [N-Formylmethionine Leucyl-Phenylalanine promotes the reaction [AKT1 protein binds to NCF1 protein]] (PMID 19445920)
- 2-benzyl-3-(4-hydroxymethylphenyl)indazole inhibits the reaction [N-Formylmethionine Leucyl-Phenylalanine results in increased activity of AKT1 protein] (PMID 19445920)
- 2-benzyl-3-(4-hydroxymethylphenyl)indazole inhibits the reaction [[N-Formylmethionine Leucyl-Phenylalanine results in increased phosphorylation of NCF1 protein] promotes the reaction [NCF1 protein binds to CYBA protein]] (PMID 19445920)
- 2-benzyl-3-(4-hydroxymethylphenyl)indazole inhibits the reaction [N-Formylmethionine Leucyl-Phenylalanine affects the localization of NCF1 protein] (PMID 19445920)
- 2-benzyl-3-(4-hydroxymethylphenyl)indazole inhibits the reaction [N-Formylmethionine Leucyl-Phenylalanine promotes the reaction [NCF1 protein binds to PAK1 protein]] (PMID 19445920)
- 2-benzyl-3-(4-hydroxymethylphenyl)indazole inhibits the reaction [N-Formylmethionine Leucyl-Phenylalanine results in increased phosphorylation of NCF1 protein] (PMID 19445920)
- 2-benzyl-3-(4-hydroxymethylphenyl)indazole inhibits the reaction [N-Formylmethionine Leucyl-Phenylalanine affects the localization of NCF2 protein] (PMID 19445920)
- 2-benzyl-3-(4-hydroxymethylphenyl)indazole inhibits the reaction [N-Formylmethionine Leucyl-Phenylalanine affects the localization of NCF4 protein] (PMID 19445920)
- 2-benzyl-3-(4-hydroxymethylphenyl)indazole inhibits the reaction [N-Formylmethionine Leucyl-Phenylalanine affects the localization of and results in increased phosphorylation of PAK1 protein] (PMID 19445920)
- 2-benzyl-3-(4-hydroxymethylphenyl)indazole inhibits the reaction [N-Formylmethionine Leucyl-Phenylalanine results in increased phosphorylation of PAK2 protein] (PMID 19445920)
- 2-benzyl-3-(4-hydroxymethylphenyl)indazole inhibits the reaction [N-Formylmethionine Leucyl-Phenylalanine affects the localization of and results in increased phosphorylation of PRKCA protein] (PMID 19445920)
- 2-benzyl-3-(4-hydroxymethylphenyl)indazole inhibits the reaction [N-Formylmethionine Leucyl-Phenylalanine affects the localization of and results in increased phosphorylation of PRKCB protein] (PMID 19445920)
- 2-benzyl-3-(4-hydroxymethylphenyl)indazole inhibits the reaction [N-Formylmethionine Leucyl-Phenylalanine affects the localization of and results in increased phosphorylation of PRKCD protein] (PMID 19445920)
- 2-benzyl-3-(4-hydroxymethylphenyl)indazole inhibits the reaction [N-Formylmethionine Leucyl-Phenylalanine affects the localization of and results in increased phosphorylation of PRKCZ protein] (PMID 19445920)
- 2-benzyl-3-(4-hydroxymethylphenyl)indazole inhibits the reaction [N-Formylmethionine Leucyl-Phenylalanine results in increased activity of RAC1 protein] (PMID 19445920)
- 2-benzyl-3-(4-hydroxymethylphenyl)indazole inhibits the reaction [N-Formylmethionine Leucyl-Phenylalanine results in decreased activity of RAC2 protein] (PMID 19445920)

Effects on cell and tissue processes:
- 2-benzyl-3-(4-hydroxymethylphenyl)indazole inhibits the reaction [N-Formylmethionine Leucyl-Phenylalanine results in increased positive regulation of neutrophil migration], in Neutrophils (PMID 19445920)
- 2-benzyl-3-(4-hydroxymethylphenyl)indazole inhibits the reaction [[N-Formylmethionine Leucyl-Phenylalanine results in increased positive regulation of superoxide anion generation] which results in increased abundance of Superoxides], in Neutrophils (PMID 19445920)
